Text mining of the figure suggests these Homo sapiens genes: IFNG, IL10, BAX, FCGR2B, KRAS, C2, FCGR2A, FCGR3B, FAS, CD28, HRAS, HLA-DRA, FCGR3A, TNF, CD86, HLA-DRB3, BRAF, HLA-C, GZMB, C1S, IL6, MIR421

Caption: Layered network between adalimumab and MG. Diamond indicates drug, circles indicate drug target genes, rectangles indicate the MG risk path-ways, and hexagons indicate MG risk genes that regulate the MG risk pathway. Many MG risk genes carry validated miRNA targets.
Paper: Construction of an miRNA-regulated drug-pathway network reveals drug repurposing candidates for myasthenia gravis. Yuze Cao, et al. Int J Mol Med. 2017 Feb;39(2):268-278. PMC5358695, F5
Pathway figure: Layered network between adalimumab and MG
